Reaction: Sinigrin + Protein N(pi)-phospho-L-histidine <=> Sinigrin-6-phosphate + Protein histidine
KEGG reaction R13791

Equation:
Sinigrin + Protein N(pi)-phospho-L-histidine <=> Sinigrin-6-phosphate + Protein histidine

Substrate-product pairs:
  Sinigrin / Sinigrin-6-phosphate (RC00017)

Pathways:
  Glucosinolate metabolism (map00966)
  Biosynthesis of secondary metabolites (map01110)

Enzymes:
  (EC 2.7.1.-)

Orthologs:
  beta-glucoside PTS system EIICBA component (bglF, bglP, K02757): E. coli bglF

Comment:
  phosphotransferase system (PTS) components

References:
  Watanabe H et al. Enzyme systems involved in glucosinolate metabolism in Companilactobacillus  farciminis KB1089. Sci Rep 11:23715 (2021) PMID:34887468
